galloylated catechin biosynthesis (MetaCyc pathway)

5 reactions in ModelSEED biochemistry, ordered through shared intermediates.

1. UDP-glucose + Gallate <=> UDP + beta-Glucogallin
  UDPglucose:gallate beta-D-glucosyltransferase, rxn02361; EC 2.4.1.136; dG'0 2.6 +/- 0.7 kcal/mol (eQuilibrator)
2. beta-Glucogallin + (-)-Epicatechin <=> D-Glucose + (-)-epicatechin-3-O-gallate
  epicatechin:1-O-galloyl-beta-D-glucose, rxn43189; dG'0 -0.2 +/- 0.3 kcal/mol (eQuilibrator)
3. beta-Glucogallin + (-)-Epigallocatechin <=> D-Glucose + Epigallocatechin 3-gallate
  unnamed reaction, rxn46232; dG'0 -0.2 +/- 0.3 kcal/mol (eQuilibrator)
4. Epigallocatechin 3-gallate <=> (-)-gallocatechin gallate
  unnamed reaction, rxn47341; dG'0 0.0 +/- 0.0 kcal/mol (eQuilibrator)
5. Gallate + UDP-GLUCOSE <=> UDP + beta-Glucogallin
  UDPglucose:vanillate 1-O-glucosyltransferase, rxn19756; EC 2.4.1.136; dG'0 2.0 +/- 0.6 kcal/mol (eQuilibrator)

Classes: Flavonol Biosynthesis; Flavonoid Biosynthesis; Phenylpropanoid Derivative Biosynthesis; Secondary Metabolite Biosynthesis